Pyridoxine 5'-phosphate biosynthesis in Escherichia coli (strain SMS-3-5 / SECEC)

Class: Cofactor biosynthesis

Sub-pathway: pyridoxine 5'-phosphate from D-erythrose 4-phosphate
Step 1 of 5: D-erythrose-4-phosphate dehydrogenase, gene epd (EcSMS35_3064), UniProt B1LDD2, EC 1.2.1.72
  D-erythrose 4-phosphate + NAD(+) + H2O = 4-phospho-D-erythronate + NADH + 2 H(+) [RHEA:12056]
  Location: Cytoplasm
  Evidence for the pathway: by sequence model
Step 2 of 5: Erythronate-4-phosphate dehydrogenase, gene pdxB (EcSMS35_2476), UniProt B1LLS6, EC 1.1.1.290
  4-phospho-D-erythronate + NAD(+) = (R)-3-hydroxy-2-oxo-4-phosphooxybutanoate + NADH + H(+) [RHEA:18829]
  Location: Cytoplasm
  Function: Catalyzes the oxidation of erythronate-4-phosphate to 3-hydroxy-2-oxo-4-phosphonooxybutanoate.
  Evidence for the pathway: by sequence model
Step 3 of 5: Phosphoserine aminotransferase, gene serC (EcSMS35_2214), UniProt B1LJV7, EC 2.6.1.52
  O-phospho-L-serine + 2-oxoglutarate = 3-phosphooxypyruvate + L-glutamate [RHEA:14329]
  4-(phosphooxy)-L-threonine + 2-oxoglutarate = (R)-3-hydroxy-2-oxo-4-phosphooxybutanoate + L-glutamate [RHEA:16573]
  Cofactors: pyridoxal 5'-phosphate
  Location: Cytoplasm
  Function: Catalyzes the reversible conversion of 3-phosphohydroxypyruvate to phosphoserine and of 3-hydroxy-2-oxo-4-phosphonooxybutanoate to phosphohydroxythreonine.
  Evidence for the pathway: by sequence model
Step 4 of 5: 4-hydroxythreonine-4-phosphate dehydrogenase, gene pdxA (EcSMS35_0056), UniProt B1LFY8, EC 1.1.1.262
  4-(phosphooxy)-L-threonine + NAD(+) = 3-amino-2-oxopropyl phosphate + CO2 + NADH [RHEA:32275]
  Cofactors: Zn(2+), Mg(2+), Co(2+)
  Location: Cytoplasm
  Evidence for the pathway: by sequence model
